Outside
Organism: Homo sapiens
Source: TopDB, topology

Members (2020):
1. AADAC, ABCA1, ABCA3, ABCA4, ABCA6, ABCA7, ABCA8, ABCA9, ABCB1, ABCB10, ABCB11, ABCB4, ABCB6, ABCB7, ABCB8, ABCC1, ABCC11, ABCC2, ABCC3, ABCC4, ABCC5, ABCC6, ABCC8, ABCD1, ABCD3, ABCD4, ABCG1, ABCG2, ABCG5, ABCG8, ABHD12, ABO, ACACB, ACE, ACE2, ACER2, ACER3, ACKR1, ACKR3, ACP2, ACP3, ACVR1, ACVR1B, ACVR2A, ACVR2B, ACVRL1, ADAM15, ADAM17, ADAM22, ADAM33
2. ADAM8, ADAM9, ADAMTS13, ADAMTS4, ADCY10, ADCY5, ADCYAP1R1, ADGRB2, ADGRB3, ADGRD1, ADGRE2, ADGRE5, ADGRF1, ADGRF5, ADGRG1, ADGRG3, ADGRG4, ADGRG5, ADGRG6, ADGRL2, ADGRL3, ADGRL4, ADIPOR1, ADIPOR2, ADORA1, ADORA2A, ADORA2B, ADORA3, ADRA1A, ADRA2A, ADRA2B, ADRA2C, ADRB1, ADRB2, ADRB3, AFG3L2, AGER, AGPAT3, AGT, AGTR1, AGTR2, AIFM1, ALCAM, ALDH3A2, ALK, ALOX5AP, AMFR, AMIGO2, ANKRD22, ANKRD27
3. ANO10, ANO6, ANO7, ANPEP, ANTXR1, ANTXR2, AOC3, APH1A, APH1B, APLNR, APLP1, APLP2, APMAP, APOL1, APOL2, APP, AQP1, AQP10, AQP2, AQP4, AQP5, AQP7, AREG, ARSD, ARSL, ASAH2, ASGR1, ASGR2, ASIC1, ASIC2, ASPH, ASTN2, ATAD1, ATF6, ATG9A, ATG9B, ATL1, ATP10B, ATP11C, ATP13A1, ATP13A2, ATP1A1, ATP1A3, ATP1A4, ATP1B1, ATP1B2, ATP1B3, ATP2A2, ATP2B1, ATP2B2
4. ATP2B4, ATP2C1, ATP5MC1, ATP5MF, ATP5MJ, ATP5MK, ATP5PB, ATP6AP1, ATP6AP2, ATP6V0A1, ATP6V0B, ATP6V0C, ATP6V0E1, ATP7A, ATP7B, ATP8A1, ATP8B1, ATRAID, ATRN, AVPR2, AXL, B3GAT1, B3GAT2, B3GNT2, B4GALT1, B4GALT4, B4GALT7, BACE1, BACE2, BAK1, BCAM, BCAP29, BCAP31, BCL2, BCL2L1, BCL2L10, BCR, BDKRB1, BDKRB2, BEST1, BEST2, BET1, BMPR1A, BMPR1B, BMPR2, BNIP3, BOC, BPNT2, BRS3, BSCL2
5. BSG, BTC, BTLA, BTN1A1, BTN2A1, BTN3A1, BTN3A2, BTN3A3, C11orf24, C3AR1, C5AR1, C8A, C8B, C9, CA12, CA14, CA4, CA9, CABP7, CACFD1, CACHD1, CACNA1A, CACNA1B, CACNA1C, CACNA1D, CACNA1E, CACNA1G, CACNA1H, CACNA1I, CACNA1S, CACNA2D1, CACNA2D2, CACNG2, CADM1, CADM3, CALCR, CALCRL, CALHM1, CALHM2, CALHM4, CALHM5, CALHM6, CALN1, CAMLG, CAMP, CANT1, CANX, CASR, CCKAR, CCKBR
6. CCR1, CCR2, CCR3, CCR5, CCR6, CCR7, CCR8, CCR9, CD101, CD151, CD163, CD163L1, CD164, CD180, CD19, CD1A, CD1B, CD1C, CD1D, CD1E, CD2, CD207, CD209, CD22, CD226, CD24, CD244, CD247, CD27, CD274, CD276, CD28, CD300A, CD300LB, CD300LF, CD302, CD320, CD33, CD36, CD37, CD38, CD3D, CD3E, CD3G, CD40, CD40LG, CD44, CD46, CD48, CD5
7. CD53, CD55, CD58, CD59, CD6, CD63, CD68, CD69, CD7, CD70, CD74, CD79A, CD79B, CD80, CD81, CD82, CD83, CD84, CD86, CD8A, CD9, CD93, CD96, CD99, CD99L2, CDCP1, CDH1, CDH2, CDH23, CDH3, CDH5, CDH6, CDHR2, CDHR3, CDHR5, CDON, CDS2, CDY2A, CEACAM1, CEACAM3, CEACAM5, CEACAM6, CELSR1, CEPT1, CERS2, CERS4, CERS5, CERS6, CFTR, CHL1
8. CHRM1, CHRM2, CHRM3, CHRM4, CHRM5, CHRNA1, CHRNA2, CHRNA3, CHRNA4, CHRNA7, CHRNA9, CHRNB2, CHRNB3, CHRNB4, CHST11, CHST2, CHST7, CISD1, CKAP4, CLCA2, CLCA4, CLCN1, CLCN2, CLCN5, CLCN6, CLCN7, CLCNKA, CLDN18, CLDN4, CLDN9, CLDND1, CLEC10A, CLEC12A, CLEC1B, CLEC2A, CLEC2D, CLEC4A, CLEC4C, CLEC4D, CLEC4E, CLEC4M, CLEC5A, CLEC9A, CLN3, CLN5, CLPTM1, CLPTM1L, CLSTN1, CLSTN3, CMKLR1
9. CMKLR2, CNGA1, CNGA3, CNGB1, CNGB3, CNIH2, CNIH3, CNNM2, CNNM3, CNNM4, CNR1, CNR2, CNTFR, CNTN1, CNTN3, CNTNAP4, COA1, COA3, COL14A1, COL17A1, COLEC12, COMT, COMTD1, COX4I1, COX6A1, COX6C, COX7A2, COX7B, COX8A, CPD, CPM, CPT1A, CPT1C, CR1, CR2, CRB1, CRB2, CRB3, CREB3L3, CRHR1, CRHR2, CRLF2, CRTAM, CSF1, CSF1R, CSF2RA, CSF2RB, CSF3R, CSMD1, CSPG4
10. CSPG5, CTLA4, CTNS, CUTA, CX3CR1, CXADR, CXCR1, CXCR2, CXCR3, CXCR4, CYB5A, CYB5B, CYB5R3, CYBA, CYBB, CYBC1, CYBRD1, CYC1, CYP19A1, CYP1A1, CYP1A2, CYP1B1, CYP2A13, CYP2A6, CYP2C8, CYP2D6, CYP2E1, CYP2R1, CYP3A4, CYP3A5, CYP3A7, CYP46A1, CYP51A1, CYP7A1, CYSLTR1, CYSLTR2, DAD1, DAG1, DBH, DCBLD1, DCBLD2, DCC, DCSTAMP, DCT, DDOST, DDR1, DDR2, DERL1, DERL2, DERL3
11. DGAT1, DHCR24, DIPK1A, DIPK1B, DISP1, DLK1, DLL1, DLL4, DMPK, DNAJB12, DNAJC1, DNAJC15, DNER, DOLK, DPAGT1, DPEP1, DPEP2, DPM3, DPP10, DPP4, DPP6, DPY19L4, DRD1, DRD2, DRD3, DRD4, DRD5, DSC1, DSC2, DSCAML1, DSE, DSG1, DSG2, DSG3, DUOX1, DUOXA1, DYSF, EBP, ECE1, ECM1, EDA, EDNRA, EDNRB, EFNA1, EFNA5, EFNB1, EFNB2, EFNB3, EGF, EGFR
12. EIF2AK3, ELAPOR1, ELOVL4, ELOVL7, EMB, EMC1, EMC3, EMC6, EMD, EMP3, ENG, ENPEP, ENPP1, ENPP2, ENPP3, ENPP4, ENTPD1, ENTPD2, ENTPD4, ENTPD5, ENTPD6, ENTPD8, EPB41L3, EPCAM, EPDR1, EPGN, EPHA1, EPHA2, EPHA3, EPHA4, EPHA5, EPHA7, EPHA8, EPHB1, EPHB2, EPHB3, EPHB4, EPHB6, EPOR, ERAP2, ERBB2, ERBB3, ERBB4, EREG, ERGIC1, ERGIC2, ERGIC3, ERLIN1, ERLIN2, ERMAP
13. ERMP1, ERN1, ESAM, ESYT1, ESYT2, EXD2, EXTL3, F10, F11R, F2R, F2RL1, F2RL3, F3, FAM171A1, FAM171A2, FAM20C, FAM234A, FAM3D, FAP, FAS, FASLG, FAT1, FAT2, FAT3, FCAR, FCER1A, FCER1G, FCER2, FCGR1A, FCGR2A, FCGR2B, FCGR2C, FCGR3A, FCGR3B, FCGRT, FDFT1, FER1L6, FFAR1, FFAR2, FFAR3, FFAR4, FGFR1, FGFR2, FGFR3, FGFR4, FGL2, FIBCD1, FICD, FIS1, FKBP8
14. FKRP, FLRT2, FLRT3, FLT1, FLT3, FLT3LG, FLT4, FLVCR1, FLVCR2, FNDC5, FOLH1, FOLR1, FOLR2, FPR1, FPR2, FRAS1, FREM2, FSHR, FTH1P19, FURIN, FUT7, FUT8, FUT9, FXYD1, FXYD2, FXYD5, FXYD6, FZD1, FZD10, FZD2, FZD3, FZD4, FZD5, FZD6, FZD7, FZD8, G6PC1, G6PC2, G6PC3, GAA, GABBR1, GABBR2, GABRA1, GABRA4, GABRA5, GABRB2, GABRB3, GABRD, GABRG2, GABRP
15. GABRR1, GALNT10, GALNT12, GALNT2, GALNT4, GALNT7, GALR1, GALR2, GCGR, GDAP1, GET1, GFRA1, GFRA3, GFRAL, GGCX, GGT1, GGT2P, GGT3P, GGT5, GHITM, GHR, GHRHR, GHSR, GIMAP2, GIPR, GJA1, GJB1, GJC1, GJC3, GJD2, GJD4, GLCE, GLG1, GLIPR1, GLMP, GLP1R, GLP2R, GLRA1, GLRA2, GLRA3, GLRB, GLT8D1, GLTPD2, GNPTAB, GNRHR, GNS, GOLGA5, GOLM1, GP1BA, GP1BB
16. GP2, GP5, GP6, GP9, GPA33, GPAA1, GPBAR1, GPC1, GPC2, GPC3, GPER1, GPIHBP1, GPNMB, GPR101, GPR119, GPR12, GPR132, GPR139, GPR15, GPR156, GPR161, GPR17, GPR174, GPR179, GPR180, GPR183, GPR20, GPR21, GPR3, GPR35, GPR52, GPR55, GPR6, GPR61, GPR84, GPR88, GPRC5D, GPRC6A, GRAMD1C, GRIA1, GRIA2, GRIA3, GRID2, GRIK1, GRIK2, GRIK5, GRIN1, GRIN2A, GRIN2B, GRIN2C
17. GRIN2D, GRIN3A, GRM1, GRM2, GRM3, GRM4, GRM5, GRM7, GRM8, GRPR, GSDMD, GUCY2C, GXYLT1, GYPA, GYPB, GYPC, HAVCR1, HAVCR2, HBEGF, HCAR2, HCAR3, HCN1, HCN2, HCN3, HCN4, HCRTR1, HCRTR2, HEG1, HEPACAM, HEPHL1, HERPUD1, HEXB, HFE, HGSNAT, HHAT, HIGD1A, HIGD1B, HJV, HLA-A, HLA-B, HLA-C, HLA-DMA, HLA-DMB, HLA-DOA, HLA-DOB, HLA-DPA1, HLA-DPB1, HLA-DQA1, HLA-DQB1, HLA-DRA
18. HLA-DRB3, HLA-DRB4, HLA-DRB5, HLA-E, HLA-F, HLA-G, HLA-H, HMGCR, HMOX1, HMOX2, HPN, HRH1, HRH3, HRH4, HRK, HS3ST3A1, HSD11B1, HTR1A, HTR1B, HTR1D, HTR1E, HTR1F, HTR2A, HTR2B, HTR2C, HTR3A, HTR3B, HTR4, HTR5A, HTR6, HTR7, HTRA2, HYAL4, ICAM1, ICAM2, ICAM3, ICAM4, ICAM5, ICMT, ICOS, ICOSLG, IFI27L1, IFITM1, IFITM3, IFNAR1, IFNAR2, IFNGR1, IFNGR2, IFNLR1, IGDCC4
19. IGF1R, IGF2R, IGHA1, IGHA2, IGHD, IGHE, IGHG1, IGHG2, IGHG3, IGHG4, IGHM, IGSF3, IGSF8, IKBIP, IL10RA, IL10RB, IL11RA, IL12RB1, IL13, IL13RA1, IL13RA2, IL15RA, IL17RA, IL17RB, IL17RC, IL18R1, IL18RAP, IL1R1, IL1R2, IL1RAP, IL1RAPL1, IL1RL1, IL1RL2, IL20RA, IL20RB, IL21R, IL22RA1, IL23R, IL25, IL27RA, IL2RA, IL2RB, IL2RG, IL3RA, IL4R, IL5RA, IL6R, IL6ST, IL7R, IL9R
20. ILDR1, IMMT, INSIG1, INSIG2, INSR, INSRR, IRAG2, ITFG1, ITGA1, ITGA11, ITGA2, ITGA2B, ITGA3, ITGA4, ITGA5, ITGA6, ITGA7, ITGA9, ITGAL, ITGAM, ITGAV, ITGAX, ITGB1, ITGB2, ITGB3, ITGB4, ITGB5, ITGB6, ITGB7, ITGB8, ITM2B, ITM2C, ITPR1, ITPR3, IYD, IZUMO1, JAG1, JAG2, JAGN1, JAM2, JAM3, JOSD2, KASH5, KCNB1, KCNC1, KCNC4, KCND2, KCND3, KCNE1, KCNE2
21. KCNE3, KCNH1, KCNH2, KCNH5, KCNH6, KCNJ1, KCNJ11, KCNJ2, KCNJ3, KCNJ4, KCNJ8, KCNK1, KCNK10, KCNK18, KCNK2, KCNK3, KCNK4, KCNK9, KCNMA1, KCNMB2, KCNMB4, KCNN2, KCNN4, KCNQ1, KCNQ2, KCNQ3, KCNQ4, KCNQ5, KCNU1, KDR, KDSR, KEL, KIAA0319L, KIR2DL1, KIR2DL2, KIR2DL3, KIR2DS2, KIR2DS4, KIR2DS5, KIR3DL1, KIR3DL2, KIRREL1, KISS1R, KIT, KITLG, KL, KLB, KLRB1, KLRC1, KLRC2
22. KLRD1, KLRF2, KLRG1, KLRK1, KMO, KREMEN1, KRTCAP2, KTN1, L1CAM, LAG3, LAIR1, LAMP1, LAMP2, LAMP3, LAT, LAT2, LBR, LDLR, LDLRAD3, LEMD3, LEPR, LETMD1, LGR4, LGR5, LHCGR, LIFR, LILRA2, LILRA5, LILRB1, LILRB2, LILRB4, LILRB5, LINGO1, LMAN1, LMAN2, LMAN2L, LMBRD1, LMF1, LMF2, LMTK2, LNPEP, LPAR1, LPAR4, LRBA, LRFN2, LRFN5, LRIG1, LRIG3, LRP1, LRP4
23. LRP6, LRP8, LRRC26, LRRC32, LRRC4, LRRC4C, LRRC8A, LRRC8C, LRRC8D, LRRTM2, LSAMP, LTB, LTB4R, LTBR, LTC4S, LTK, LY6G6F, LY75, LY9, LYPD3, LYVE1, M6PR, MADCAM1, MAG, MAGT1, MAJIN, MAL2, MAN1B1, MAN2A1, MANEA, MAOA, MAOB, MARCO, MARVELD2, MAVS, MBOAT7, MBTPS2, MC1R, MC2R, MC3R, MC4R, MC5R, MCAM, MCEMP1, MCHR1, MCHR2, MCL1, MCOLN1, MCOLN2, MCOLN3
24. MCTP2, MCU, MCUR1, MEGF8, MEP1A, MEP1B, MERTK, MET, MFN2, MFSD10, MFSD2A, MFSD8, MGAM, MGAT2, MGAT5, MGST2, MIA3, MICA, MICB, MICU3, MIEF1, MLANA, MLC1, MLEC, MLNR, MMD2, MME, MMGT1, MMP14, MMP16, MOGS, MOSPD2, MPIG6B, MPL, MPZ, MPZL1, MPZL2, MR1, MRAP, MRAP2, MRC1, MRC2, MRGPRD, MRGPRX1, MRGPRX2, MRGPRX4, MRS2, MS4A1, MS4A2, MSR1
25. MST1R, MT-ATP6, MT-ATP8, MT-CO1, MT-CO2, MT-CO3, MT-CYB, MT-ND1, MT-ND2, MT-ND3, MT-ND4, MT-ND4L, MT-ND5, MT-ND6, MTARC1, MTNR1A, MTNR1B, MTX1, MUC1, MUC4, MUL1, MUSK, MXRA8, MYOF, MYORG, MYRF, NAALAD2, NAALADL1, NAALADL2, NALCN, NAXD, NCAM1, NCAM2, NCEH1, NCLN, NCR1, NCR3, NCR3LG1, NCSTN, NDST1, NDUFA1, NDUFA11, NDUFA13, NDUFA4, NDUFB11, NDUFB2, NDUFB6, NDUFB8, NDUFC1, NECTIN1
26. NECTIN2, NECTIN3, NECTIN4, NEGR1, NEO1, NEU1, NFASC, NGFR, NINJ1, NINJ2, NLGN1, NLGN2, NLGN4X, NMBR, NMUR1, NMUR2, NNT, NOTCH1, NOTCH2, NOTCH3, NOTCH4, NOX1, NOX4, NOX5, NPC1, NPC1L1, NPHS1, NPR3, NPTN, NPY1R, NPY2R, NPY4R2, NRCAM, NRG1, NRM, NRP1, NRP2, NRROS, NRXN1, NRXN3, NT5C3A, NT5E, NTRK1, NTRK2, NTRK3, NTSR1, NUP210, OGFOD3, OLR1, OPA1
27. OPN1LW, OPN1MW2, OPRD1, OPRK1, OPRL1, OPRM1, OR51E2, ORMDL3, OSBPL8, OSMR, OSTC, OSTM1, OTOA, OXTR, P2RX3, P2RX4, P2RX7, P2RY1, P2RY10, P2RY12, P2RY8, PACC1, PANX1, PANX2, PANX3, PARM1, PARP16, PCDH1, PCDH10, PCDH11X, PCDH12, PCDH15, PCDH17, PCDH18, PCDH19, PCDH8, PCDHA6, PCDHGB3, PDCD1, PDCD1LG2, PDE3B, PDE6C, PDGFRA, PDGFRB, PDPN, PDZK1IP1, PECAM1, PEMT, PEX11A, PEX11G
28. PEX14, PEX16, PGAM5, PGAP1, PGAP4, PGRMC1, PHB2, PIEZO1, PIGA, PIGK, PIGM, PIGR, PIGS, PIGT, PIGU, PIGV, PIK3IP1, PILRA, PILRB, PINK1, PKD1, PKD2, PKD2L1, PLA2R1, PLAAT2, PLAAT3, PLAAT4, PLAUR, PLBD2, PLD3, PLEKHB2, PLN, PLP1, PLSCR4, PLXDC2, PLXNA1, PLXNA2, PLXNA4, PLXNB1, PLXNB2, PLXNC1, PLXND1, PMEL, PODXL2, POM121, POMGNT1, POMT1, PON3, POR, PORCN
29. PPIB, PRIMA1, PRLHR, PRLR, PRND, PRNP, PROCR, PRPH2, PRSS8, PSEN1, PSEN2, PSENEN, PTAFR, PTCH1, PTDSS1, PTDSS2, PTGDR2, PTGER2, PTGER3, PTGER4, PTGES, PTGFR, PTGFRN, PTGIR, PTGIS, PTH1R, PTH2R, PTK7, PTPN1, PTPN5, PTPRA, PTPRB, PTPRC, PTPRD, PTPRE, PTPRF, PTPRG, PTPRH, PTPRJ, PTPRK, PTPRM, PTPRN, PTPRN2, PTPRO, PTPRQ, PTPRR, PTPRS, PTPRT, PTPRZ1, PTTG1IP
30. PVR, QPCTL, QRFPR, QSOX1, RAET1G, RAET1L, RAMP1, RAMP2, RAMP3, RECK, RELL1, RET, RETREG1, RETREG2, RHAG, RHBDD1, RHBDF1, RHBDF2, RHCE, RHCG, RHO, RHOT1, RHOT2, RIC3, RNASEK, RNF13, RNF130, RNF144A, RNF167, RNF185, ROBO1, ROBO2, ROBO3, ROBO4, ROM1, ROR1, ROR2, RPN1, RPN2, RTN3, RTN4, RXFP1, RXFP2, RXFP4, RYK, RYR1, RYR2, RYR3, S1PR1, S1PR2
31. S1PR3, S1PR4, S1PR5, SAMD8, SARAF, SCAP, SCARA5, SCARB1, SCARB2, SCD, SCN10A, SCN1A, SCN1B, SCN2A, SCN3A, SCN3B, SCN4A, SCN4B, SCN5A, SCN7A, SCN8A, SCN9A, SCNN1A, SCNN1B, SCNN1G, SCO1, SCO2, SCTR, SDC1, SDC2, SDC4, SDHC, SDHD, SDK2, SEC11C, SEC22B, SEC61A1, SEC62, SEL1L, SEL1L2, SELE, SELENOS, SELL, SELP, SELPLG, SEMA4A, SEMA4B, SEMA4C, SEMA4D, SEMA5A
32. SEMA6A, SEMA7A, SERINC1, SERINC3, SGCB, SGCE, SGMS1, SGMS2, SGPL1, SI, SIDT1, SIDT2, SIGLEC5, SIGLEC7, SIGLEC8, SIGMAR1, SIL1, SIRPA, SIRPG, SIT1, SLAMF1, SLAMF6, SLAMF7, SLC10A1, SLC10A2, SLC10A6, SLC11A1, SLC11A2, SLC12A2, SLC12A3, SLC12A4, SLC12A5, SLC12A6, SLC12A7, SLC13A1, SLC13A2, SLC13A3, SLC13A5, SLC14A1, SLC14A2, SLC15A1, SLC15A2, SLC15A3, SLC15A4, SLC16A1, SLC16A3, SLC16A7, SLC17A5, SLC18A1, SLC18A2
33. SLC18A3, SLC19A1, SLC19A2, SLC19A3, SLC1A1, SLC1A2, SLC1A3, SLC1A4, SLC1A5, SLC20A1, SLC20A2, SLC22A1, SLC22A11, SLC22A12, SLC22A2, SLC22A3, SLC22A6, SLC22A7, SLC23A1, SLC23A2, SLC24A2, SLC25A17, SLC25A31, SLC25A4, SLC25A5, SLC25A6, SLC26A2, SLC26A3, SLC26A5, SLC26A6, SLC26A7, SLC26A9, SLC28A3, SLC29A1, SLC29A2, SLC29A4, SLC2A1, SLC2A3, SLC2A4, SLC2A7, SLC2A9, SLC30A1, SLC30A7, SLC30A8, SLC30A9, SLC31A1, SLC35A2, SLC36A1, SLC38A4, SLC38A9
34. SLC39A10, SLC39A14, SLC39A5, SLC39A6, SLC3A1, SLC3A2, SLC40A1, SLC41A2, SLC43A3, SLC44A1, SLC44A2, SLC44A4, SLC46A1, SLC49A4, SLC4A1, SLC4A10, SLC4A11, SLC4A2, SLC4A3, SLC4A4, SLC4A5, SLC4A7, SLC4A8, SLC52A2, SLC5A1, SLC5A2, SLC5A5, SLC5A7, SLC5A8, SLC66A1, SLC6A1, SLC6A19, SLC6A2, SLC6A20, SLC6A3, SLC6A4, SLC6A6, SLC6A9, SLC7A1, SLC7A10, SLC7A11, SLC7A5, SLC7A8, SLC7A9, SLC8A1, SLC9A1, SLC9A3, SLC9A4, SLC9A6, SLC9A7
35. SLC9A9, SLC9B2, SLCO1B1, SLCO1B3, SLCO2A1, SLITRK1, SLN, SMDT1, SMIM1, SMO, SMOX, SMPD1, SMPD2, SMPD3, SNN, SNX1, SNX14, SOAT1, SOAT2, SORCS2, SORL1, SORT1, SPCS1, SPCS2, SPG7, SPINT1, SPINT2, SPN, SPNS1, SPNS2, SPPL2A, SPPL2B, SPPL2C, SPPL3, SPRING1, SPTLC1, SPTSSA, SRD5A2, SREBF1, SREBF2, SRPRB, SSR1, SSR2, SSR3, SSR4, SSTR2, SSTR4, SSTR5, ST14, ST3GAL1
36. ST3GAL2, ST3GAL6, ST6GAL1, ST6GALNAC2, ST8SIA3, STAB1, STAB2, STARD3, STARD3NL, STEAP1, STEAP2, STEAP3, STEAP4, STIM1, STIM2, STING1, STRIT1, STS, STT3A, STT3B, STX10, STX17, STX6, SUCNR1, SUCO, SUN1, SUN2, SUSD1, SUSD2, SV2A, SV2C, SYNE1, SYNE2, SYNE3, SYNE4, SYNGR1, SYNJ2BP, SYPL1, SYT1, SYT4, SYT5, SYT7, SYVN1, TAAR1, TACR1, TACR2, TACR3, TACSTD2, TAP1, TAP2
37. TAPBP, TAPBPL, TAS2R14, TAS2R19, TAS2R20, TAS2R30, TAS2R46, TBC1D20, TBXA2R, TDRKH, TECR, TEK, TENM1, TENM2, TEX264, TFR2, TFRC, TGFA, TGFBR1, TGFBR2, TGFBR3, TGOLN2, THBD, THY1, TIE1, TIGIT, TIMD4, TIMM22, TIMM29, TLR1, TLR10, TLR2, TLR3, TLR4, TLR6, TLR7, TLR8, TLR9, TM4SF1, TM4SF4, TM9SF2, TM9SF3, TMBIM4, TMBIM6, TMCO3, TMED10, TMED2, TMED4, TMED9, TMEFF2
38. TMEM106B, TMEM117, TMEM120A, TMEM120B, TMEM131, TMEM141, TMEM147, TMEM14A, TMEM14C, TMEM165, TMEM175, TMEM245, TMEM259, TMEM26, TMEM30A, TMEM30B, TMEM35A, TMEM38A, TMEM45A, TMEM59, TMEM62, TMEM67, TMEM87A, TMPO, TMPRSS11E, TMPRSS13, TMPRSS15, TMPRSS2, TMTC3, TMX3, TNF, TNFRSF10A, TNFRSF10B, TNFRSF10C, TNFRSF11A, TNFRSF12A, TNFRSF13B, TNFRSF13C, TNFRSF14, TNFRSF17, TNFRSF18, TNFRSF1A, TNFRSF1B, TNFRSF21, TNFRSF4, TNFRSF8, TNFRSF9, TNFSF10, TNFSF11, TNFSF12
39. TNFSF13, TNFSF13B, TNFSF14, TNFSF15, TNFSF18, TNFSF4, TNFSF9, TOMM22, TOMM40, TOMM7, TOR1AIP1, TOR1B, TPBG, TPCN2, TRAC, TRAF3IP3, TRB, TRBC1, TRBC2, TRDC, TREM1, TREM2, TREML1, TREML2, TRGC1, TRGC2, TRGV5, TRHR, TRPA1, TRPC1, TRPC3, TRPC5, TRPC6, TRPM2, TRPM4, TRPM8, TRPV1, TRPV2, TRPV3, TRPV4, TRPV5, TRPV6, TSC1, TSHR, TSLP, TSPAN1, TSPAN14, TSPAN15, TSPAN3, TSPAN4
40. TSPAN8, TTYH1, TTYH2, TTYH3, TUSC3, TXNDC11, TXNDC15, TYR, TYRO3, TYROBP, TYRP1, UBE2J2, UCP1, UGT1A1, UGT1A3, UGT1A4, UGT1A8, UGT1A9, UGT2B10, UGT2B15, UGT2B4, UGT2B7, UGT8, UNC5A, UNC5B, UNC5C, UNC79, UNC93B1, UQCR10, UQCR11, UQCRQ, USP19, USP30, UXS1, VAMP2, VAMP7, VAMP8, VANGL1, VANGL2, VAPA, VAPB, VASN, VCAM1, VDAC1, VIPR1, VIPR2, VKORC1, VLDLR, VNN1, VNN2
41. VRK2, VSIG4, VSIR, VTCN1, VTI1B, WBP1, WLS, WNT2B, XCR1, XKR8, XYLT1, YIPF3, ZACN, ZDHHC17, ZDHHC20, ZDHHC9, ZMPSTE24, ZNRF3, ZNRF4, ZP3